Category: adiponectin
Organism: Homo sapiens
Source: HGNC, functional category of intercellular communication
Parent category: receptor

Members (2):
1. ADIPOR1, ADIPOR2